Pathway: NAD(+) biosynthesis
Organism: Sulfurihydrogenibium sp. (strain YO3AOP1)

Class: Cofactor biosynthesis

Sub-pathway: quinolinate from iminoaspartate
Step 1 of 1: Quinolinate synthase, gene nadA (SYO3AOP1_0943), UniProt B2V9E3, EC 2.5.1.72
  iminosuccinate + dihydroxyacetone phosphate => quinolinate + phosphate + 2 H2O + H(+) [RHEA:25888]
  Cofactors: [4Fe-4S] cluster
  Location: Cytoplasm
  Function: Catalyzes the condensation of iminoaspartate with dihydroxyacetone phosphate to form quinolinate.
  Evidence for the pathway: by sequence model
